Organism: Oryza sativa subsp. indica (Rice)

Member: Ferredoxin--NADP reductase, leaf isozyme 2, chloroplastic, gene OsI_05475, UniProt A2WZT1, EC 1.18.1.2
  2 reduced [2Fe-2S]-[ferredoxin] + NADP(+) + H(+) = 2 oxidized [2Fe-2S]-[ferredoxin] + NADPH [RHEA:20125]
  Cofactors: FAD
  Location: Plastid, chloroplast stroma. Plastid, chloroplast thylakoid membrane; Peripheral membrane protein; Stromal side
  Evidence for the pathway: by similarity
Member: Ferredoxin--NADP reductase, leaf isozyme 1, chloroplastic, gene OsI_21320, UniProt A2Y8E0, EC 1.18.1.2
  2 reduced [2Fe-2S]-[ferredoxin] + NADP(+) + H(+) = 2 oxidized [2Fe-2S]-[ferredoxin] + NADPH [RHEA:20125]
  Cofactors: FAD
  Location: Plastid, chloroplast stroma. Plastid, chloroplast thylakoid membrane; Peripheral membrane protein; Stromal side
  Function: Plays a key role in regulating the relative amounts of cyclic and non-cyclic electron flow to meet the demands of the plant for ATP and reducing power.
  Evidence for the pathway: by similarity

Pathway: photosynthesis (energy metabolism) in Oryza sativa subsp. indica (Rice).
